# Fumiquinazoline biosynthesis, tryptophan + alanine + anthranilate => fumiquinazoline
KEGG module M00901
Class: Pathway modules > Biosynthesis of other secondary metabolites > Biosynthesis of other fungal compounds

Reaction steps:
1) L-Tryptophan + Anthranilate + L-Alanine => Fumiquinazoline F. Anthranilate + L-Tryptophan + L-Alanine + 3 ATP <=> Fumiquinazoline F + 3 AMP + 3 Diphosphate + H2O (R12417, EC 6.3.2.-); catalysed by fumiquinazoline F synthetase (FMQA, K23665).
2) Fumiquinazoline F => Fumiquinazoline F-indoline-2',3'-diol. Fumiquinazoline F + 3 [Reduced NADPH---hemoprotein reductase] + 2 Oxygen <=> Fumiquinazoline F-indoline-2',3'-diol + 3 [Oxidized NADPH---hemoprotein reductase] + 2 H2O (R12418, EC 1.14.14.-); catalysed by fumiquinazoline F monooxygenase (FMQB, K23666).
3) Fumiquinazoline F-indoline-2',3'-diol => Fumiquinazoline A. Fumiquinazoline F-indoline-2',3'-diol + L-Alanine + ATP <=> Fumiquinazoline A + AMP + Diphosphate + H2O (R12419, EC 6.3.2.-); catalysed by fumiquinazoline A synthase (FMQC, K23667).
4) Fumiquinazoline A => Fumiquinazoline C. Fumiquinazoline A + Oxygen <=> Fumiquinazoline C + Hydrogen peroxide (R12420, EC 1.5.3.-); catalysed by fumiquinazoline A oxidase (FMQD, K23668).
5) Fumiquinazoline C => Fumiquinazoline D. Fumiquinazoline C <=> Fumiquinazoline D (R12421).

Required orthologs, block by block:
1) fumiquinazoline F synthetase (FMQA, K23665)
2) fumiquinazoline F monooxygenase (FMQB, K23666)
3) fumiquinazoline A synthase (FMQC, K23667)
4) fumiquinazoline A oxidase (FMQD, K23668)

Logical definition:
K23665 K23666 K23667 K23668

Organisms with the complete set:
3 genomes: Fungi 3
Including Aspergillus fumigatus, Aspergillus clavatus, Penicillium digitatum

Pathways:
Biosynthesis of various other secondary metabolites (map00997)
Metabolic pathways (map01100)
Biosynthesis of secondary metabolites (map01110)

References:
Ames BD et al. Enzymatic processing of fumiquinazoline F: a tandem oxidative-acylation strategy for the generation of multicyclic scaffolds in fungal indole alkaloid biosynthesis. Biochemistry 49:8564-76 (2010) doi:10.1021/bi1012029
